An enzyme

Name of this enzyme: Transferred to 2.7.11.17
EC 2.7.1.123
Class: Transferases > Transferring phosphorus-containing groups > Phosphotransferases with an alcohol group as acceptor

Comment
* Transferred entry: Ca2+/calmodulin-dependent protein kinase. Now EC 2.7.11.17, Ca2+/calmodulin-dependent protein kinase

History
* EC 2.7.1.123 created 1989, deleted 2005
